Ornithine carbamoyltransferase (gene ARCB, UniProt A7GZL8, HMDBP12488); also called OTCase

Organism: Campylobacter curvus 525.92
EC: 2.1.3.3
Specific function: Reversibly catalyzes the transfer of the carbamoyl group from carbamoyl phosphate (CP) to the N(epsilon) atom of ornithine (ORN) to produce L-citrulline.
Domains: OTCace (PF00185), OTCace_N (PF02729)

Pathways
Arginine biosynthesis (map00220); Biosynthesis of amino acids (map01230); Biosynthesis of secondary metabolites (map01110); L-arginine degradation via ADI pathway

Associated metabolites
Carbamoyl

Gene Ontology
Biological process: arginine catabolic process to ornithine; arginine deiminase pathway
Cellular component: cytoplasm
Molecular function: amino acid binding; ornithine carbamoyltransferase activity